Major mechanisms of immune regulation by regulatory T cells and mesenchymal stem cells
Research progress on chimeric antigen receptor-based immunotherapy against autoimmune diseases. Mingwei Jiang, et al. Hum Vaccin Immunother. 2025 Aug 1;21(1). PMC12320883, F5

Major mechanisms of immune regulation by regulatory T cells and mesenchymal stem cells. (A) Regulatory T cells (Tregs) inhibit the immune response through multiple pathways. Cytotoxic T lymphocyte antigen-4 (CTLA-4) on the surface of Tregs binds to CD80/86 of antigen-presenting cells (APCs), inducing the endocytosis of costimulatory molecules; Lymphocyte-activation gene 3 (LAG-3) interacts with major histocompatibility complex (MHC) class II molecules, inhibiting antigen presentation. In this process, indoleamine 2,3-dioxygenase (IDO) is induced and catalyzes the breakdown of tryptophan into kynurenine, depleting tryptophan and accumulating kynurenine, thereby inhibiting T cell function. Tregs also generate adenosine through the synergistic action of ectoenzymes CD39 (which hydrolyzes ATP to AMP) and CD73 (which converts AMP to adenosine). Adenosine binds to the adenosine A2A receptor (A2AR) on effector T cells (Teff), inhibiting TCR signaling and reducing IL-2 secretion. Meanwhile, Tregs competitively deprive the microenvironment of IL-2 through the high-affinity IL-2 receptor (CD25), restricting the proliferation of Teff. Some Treg subsets release perforin and granzyme, directly inducing the apoptosis of target cells. In addition, Tregs secrete anti-inflammatory cytokines such as IL-10, IL-35, and transforming growth factor-β (TGF-β). By acting on B cells, T cells, and APCs, these cytokines inhibit their pro-inflammatory functions. Furthermore, Tregs transmit inhibitory signals through the interaction between programmed death-ligand 1 (PD-L1) and programmed cell death protein 1 (PD 1), exacerbating T cell exhaustion. (B) The major pathways of immune response regulation by mesenchymal stem cells (MSCs). MSCs inhibit the activity of pro-inflammatory cells through anti-inflammatory cytokines (such as IL-10, TGF-β), prostaglandin E2 (PGE2), exosomes, and the tryptophan metabolism pathway. These mechanisms work together to induce the differentiation of Tregs and promote the conversion of macrophages from the pro-inflammatory M1 phenotype to the anti-inflammatory M2 phenotype. In addition, MSCs inhibit the proliferation and functions of T cells and B cells through the PD-1/PD-L1 pathway. MSCs also inhibit T cell activation by promoting adenosine generation and activating the Fas/FasL pathway. Meanwhile, MSCs inhibit the cytotoxicity of natural killer (NK) cells by secreting PGE2 and exosomes, as well as through the tryptophan metabolism pathway

Candidate Homo sapiens genes, from OCR of the figure and alias matching: CD28, FAS, MSC, APC, LAG3, CD86, CD80
Candidate Mus musculus genes, from OCR of the figure and alias matching: Cd28, Fas, Fasl, Msc, Apc, Cd86, Cd80
